PYCR3 (pyrroline-5-carboxylate reductase-like)
Signalling relations curated in SPIKE. Organism: Homo sapiens.

Interacts with: KPNA5 (IP) [PMID 16713569]; CCNK (IP) [PMID 16713569]; NXF1 (IP) [PMID 16713569]; KPNA6 (IP) [PMID 16713569]